Pathway figure: Scheme showing the two-step synthesis pathway to obtain polystyrene particles with several magnetic silica patches, exemplified here for two patches
Paper: Towards Polymeric Nanoparticles with Multiple Magnetic Patches. Elham Yammine, et al. Nanomaterials (Basel). 2021 Jan;11(1):147. PMC7827819, Figure 1
